Pathway figure: Metabolic fate of the 13C-label from [1-13C]-glucose
Paper: Metabolic characteristics of imatinib resistance in chronic myeloid leukaemia cells. Jelena Klawitter, et al. Br J Pharmacol. 2009 Sep;158(2):588-600. PMC2757699, Figure 1
Candidate Homo sapiens genes, from OCR of the figure and alias matching: HK2, HK1, FAS

Caption: Metabolic fate of the 13C-label from [1-13C]-glucose. Label incorporation (black solid circles) is presented for glycolytic and tricarboxylic acid (TCA) cycle intermediates from metabolism of [1-13C]-glucose. Briefly, in cancer cells, increased uptake of [1-13C]-glucose through the glucose transporter GLUT-1 is detected by analysing extracellular levels of [1-13C]-glucose in the media. Increased activity of glycolysis was calculated from the amount of intracellular [3-13C]-lactate in the cellular fraction, as well as the amount of lactate exported into media through the monocarboxylate transporter (MCT4). Decreased mitochondrial activity is detected by low levels of 13C-enrichment into [4-13C]-glutamate (and glutamine, through pyruvate dehydrogenase) and [2,3-13C]-glutamate (and glutamine, through pyruvate carboxylase from the first TCA run). Finally, exported acetyl-CoA (from the truncated TCA cycle) into the cytosol is used for increased 13C-fatty acid synthesis. 13C-fluxes through the pentose phosphate pathway can be detected by alternative methods such as GC-LC.
